A KEGG ortholog group

Pathways:
* Motor proteins (map04814)

Functional classification:
* KEGG Orthology (KO) > Brite Hierarchies > Protein families: genetic information processing > Membrane trafficking
* KEGG Orthology (KO) > Brite Hierarchies > Protein families: genetic information processing > Chromosome and associated proteins
* KEGG Orthology (KO) > Brite Hierarchies > Protein families: signaling and cellular processes > Cytoskeleton proteins
* Membrane trafficking > Endosome - Lysosome transport > Rab GTPases and associated proteins > FTS/Hook/FHIP (FHF) complex
* Chromosome and associated proteins > Eukaryotic type > Centrosome formation proteins > Pericentriolar materials (PCM) > Centriolar satellite
* Cytoskeleton proteins > Eukaryotic cytoskeleton proteins > Microtubules > Tubulin-binding proteins > Hook proteins

Name of this ortholog: protein HOOK3
KEGG ortholog K16536
Symbol: HOOK3

Genes in model organisms:
* Homo sapiens (human): HOOK3
* Mus musculus (house mouse): Hook3
* Drosophila melanogaster (fruit fly): hook
* Rattus norvegicus (rat): Hook3
* Danio rerio (zebrafish): hook3

References:
* Walenta JH et al. The Golgi-associated hook3 protein is a member of a novel family of microtubule-binding proteins. J Cell Biol 152:923-34 (2001) doi:10.1083/jcb.152.5.923
* Ge X et al. Hook3 interacts with PCM1 to regulate pericentriolar material assembly and the timing of neurogenesis. Neuron 65:191-203 (2010) doi:10.1016/j.neuron.2010.01.011
